Reaction: NAD+ + 2-Hydroxycyclohexan-1-one <-> NADH + H+ + Cyclohexan-1,2-dione (SABIO-RK)